Propinol adenylate (cpd29819) in ModelSEED biochemistry

Formed in:
- ATP + Propionate <=> PPi + Propinol adenylate (rxn31224, EC 6.2.1.17)
Consumed in:
- CoA + Propinol adenylate <=> AMP + Propionyl-CoA (rxn31220, EC 6.2.1.17)